A compound

[Properties]
Formula: C19H22N2O
Exact mass: 294.1732
Mol weight: 294.39

[Reactions]
this compound + NADP+ <=> Vellosimine + NADPH + H+ (R05827, EC 1.1.1.273)
this compound + [Reduced NADPH---hemoprotein reductase] + Oxygen <=> Sarpagine + [Oxidized NADPH---hemoprotein reductase] + H2O (R05828, EC 1.14.14.136)

[Pathways]
Indole alkaloid biosynthesis (map00901)
Biosynthesis of secondary metabolites (map01110)

[Classification]
Phytochemical compounds > Alkaloids > Alkaloids derived from tryptophan and anthranilic acid > Indole alkaloids

The compound described above: 10-Deoxysarpagine
KEGG compound C11635
Also called: Sarpagan-17-ol

[Cross-references]
CAS: 604-99-9
PubChem: 13800
ChEBI: 16060
KNApSAcK: C00025193
J-GLOBAL: J16.227B
